Quercetagetin (cpd07011) in ModelSEED biochemistry

formula C15H8O8, charge -2, mass 316.0; SMILES O=c1c(O)c(-c2ccc(O)c(O)c2)oc2cc([O-])c(O)c([O-])c12; InChIKey ZVOLCUVKHLEPEV-UHFFFAOYSA-L

Synonyms: 6-Hydroxyquercetin; 6-hydroxyquercetin

KEGG C10122; MetaCyc CPD-14866

Formed in:
- O2 + Quercetin + Reduced flavin <=> H2O + 3 H+ + Quercetagetin + Flavin (rxn43633)
Consumed in:
- S-Adenosyl-L-methionine + Quercetagetin <=> S-Adenosyl-homocysteine + H+ + Patuletin (rxn44128)
- UDP-glucose + Quercetagetin <=> UDP + quercetagetin 7-O-glucoside (rxn48295)